 (BioModels MODEL2408040001): Transport, Membrane (part 2 of 2)
Organism: an unnamed organism
167 reactions and 172 genes.

86. L-isoleucine transport via ABC system
   H2O [cytoplasm] + ATP [cytoplasm] + L-Isoleucine [extracellular] => H+ [cytoplasm] + ADP [cytoplasm] + Phosphate [cytoplasm] + L-Isoleucine [cytoplasm]
   Genes: (SCO0709 and SCO0710 and SCO0707 and SCO0708 and SCO0706) or (SCO2011 and SCO2012 and SCO2009 and SCO2010 and SCO2008) or (SCO7181 and SCO7182 and SCO7183 and SCO7184 and SCO7185)

87. Indole transport via proton symport, reversible
   H+ [extracellular] + Indole [extracellular] <=> H+ [cytoplasm] + Indole [cytoplasm]

88. Na+/myo-inositol symporter
   myo-Inositol [extracellular] + Sodium [extracellular] => myo-Inositol [cytoplasm] + Sodium [cytoplasm]
   Genes: SCO3139

89. inosine transport in via proton symport, reversible
   H+ [extracellular] + Inosine [extracellular] <=> H+ [cytoplasm] + Inosine [cytoplasm]

90. L-alanyl-D-glutamate transport in via proton symport
   H+ [extracellular] + L-alanine-D-glutamate [extracellular] => H+ [cytoplasm] + L-alanine-D-glutamate [cytoplasm]
   Genes: SCO3064

91. Lactose transport via ABC system
   H2O [cytoplasm] + ATP [cytoplasm] + Lactose [extracellular] => H+ [cytoplasm] + ADP [cytoplasm] + Lactose [cytoplasm] + Phosphate [cytoplasm]
   Genes: SCO7409 and SCO7410 and SCO7408

92. L-leucine transport via ABC system
   H2O [cytoplasm] + ATP [cytoplasm] + L-Leucine [extracellular] => H+ [cytoplasm] + ADP [cytoplasm] + Phosphate [cytoplasm] + L-Leucine [cytoplasm]
   Genes: (SCO0709 and SCO0710 and SCO0707 and SCO0708 and SCO0706) or (SCO2011 and SCO2012 and SCO2009 and SCO2010 and SCO2008) or (SCO7181 and SCO7182 and SCO7183 and SCO7184 and SCO7185)

93. Lipoate transport via proton symport
   H+ [extracellular] + Lipoate [extracellular] => H+ [cytoplasm] + Lipoate [cytoplasm]

94. L-lactate reversible transport via proton symport
   H+ [extracellular] + L-Lactate [extracellular] <=> H+ [cytoplasm] + L-Lactate [cytoplasm]
   Genes: SCO3029

95. L-Lyxose transport via proton symport
   H+ [extracellular] + L-Lyxose [extracellular] => H+ [cytoplasm] + L-Lyxose [cytoplasm]

96. maltose transport via ABC system, EC 3.6.3.19
   H2O [cytoplasm] + ATP [cytoplasm] + Maltose [extracellular] => H+ [cytoplasm] + Maltose [cytoplasm] + ADP [cytoplasm] + Phosphate [cytoplasm]
   Genes: SCO2229 and SCO2230 and SCO2231 and SCO4240

97. maltohexaose transport via ABC system
   H2O [cytoplasm] + ATP [cytoplasm] + Maltohexaose [extracellular] => H+ [cytoplasm] + Maltohexaose [cytoplasm] + ADP [cytoplasm] + Phosphate [cytoplasm]
   Genes: SCO2229 and SCO2230 and SCO2231 and SCO4240

98. maltopentaose transport via ABC system
   H2O [cytoplasm] + ATP [cytoplasm] + Maltopentaose [extracellular] => H+ [cytoplasm] + Maltopentaose [cytoplasm] + ADP [cytoplasm] + Phosphate [cytoplasm]
   Genes: SCO2229 and SCO2230 and SCO2231 and SCO4240

99. Maltotriose transport via ABC system, EC 3.6.3
   H2O [cytoplasm] + ATP [cytoplasm] + Maltotriose [extracellular] => H+ [cytoplasm] + Maltotriose [cytoplasm] + ADP [cytoplasm] + Phosphate [cytoplasm]
   Genes: SCO2229 and SCO2230 and SCO2231 and SCO4240

100. maltotetraose transport via ABC system, EC 3.6.3
   H2O [cytoplasm] + ATP [cytoplasm] + Maltotetraose [extracellular] => H+ [cytoplasm] + Maltotetraose [cytoplasm] + ADP [cytoplasm] + Phosphate [cytoplasm]
   Genes: SCO2229 and SCO2230 and SCO2231 and SCO4240

101. D-mannose transport in via proton symport
   H+ [extracellular] + D-Mannose [extracellular] => H+ [cytoplasm] + D-Mannose [cytoplasm]

102. melibiose transport in via symport
   H+ [extracellular] + Melibiose [extracellular] => H+ [cytoplasm] + Melibiose [cytoplasm]

103. melibiitol transport in via symport
   H+ [extracellular] + Melibiitol [extracellular] => H+ [cytoplasm] + Melibiitol [cytoplasm]

104. Methanol reversible transport via diffusion
   Methanol [extracellular] <=> Methanol [cytoplasm]
   Genes: none (spontaneous)

105. L-methionine transport via ABC system
   H2O [cytoplasm] + ATP [cytoplasm] + L-Methionine [extracellular] => H+ [cytoplasm] + ADP [cytoplasm] + Phosphate [cytoplasm] + L-Methionine [cytoplasm]
   Genes: SCO1559 and SCO1558 and SCO1557

106. mannitol transport via ABC system
   H2O [cytoplasm] + ATP [cytoplasm] + D-Mannitol [extracellular] => H+ [cytoplasm] + ADP [cytoplasm] + Phosphate [cytoplasm] + D-Mannitol [cytoplasm]
   Genes: SCO1899 and SCO1900 and SCO1898 and SCO4240

107. manganese (Mn+2) transport in via proton symport
   H+ [extracellular] + Mn2+ [extracellular] => H+ [cytoplasm] + Mn2+ [cytoplasm]
   Genes: SCO4993

108. nitrious oxide transport via diffusion
   Nitrous oxide [extracellular] <=> Nitrous oxide [cytoplasm]
   Genes: none (spontaneous)

109. Nicotinic acid uptake
   Nicotinate [extracellular] => Nicotinate [cytoplasm]

110. NMN permease
   NMN [extracellular] => NMN [cytoplasm]
   Genes: SCO1442

111. ornithine transport via ABC system, EC 3.6.3.21
   H2O [cytoplasm] + ATP [cytoplasm] + Ornithine [extracellular] => H+ [cytoplasm] + ADP [cytoplasm] + Phosphate [cytoplasm] + Ornithine [cytoplasm]
   Genes: SCO2831 and SCO2829 and SCO2830 and SCO2828

112. Orotate transport via proton symport (2 H)
   2 H+ [extracellular] + Orotate [extracellular] => 2 H+ [cytoplasm] + Orotate [cytoplasm]
   Genes: SCO5436

113. phenylacetaldehyde reversible transport via proton symport
   H+ [extracellular] + Phenylacetaldehyde [extracellular] <=> H+ [cytoplasm] + Phenylacetaldehyde [cytoplasm]

114. L-phenylalanine reversible transport via proton symport
   H+ [extracellular] + L-Phenylalanine [extracellular] <=> H+ [cytoplasm] + L-Phenylalanine [cytoplasm]
   Genes: SCO2914

115. Pantothenate sodium symporter
   Sodium [extracellular] + (R)-Pantothenate [extracellular] => (R)-Pantothenate [cytoplasm] + Sodium [cytoplasm]
   Genes: SCO5229

116. Na+/Propionate symporter
   Sodium [extracellular] + Propionate (n-C3:0) [extracellular] => Propionate (n-C3:0) [cytoplasm] + Sodium [cytoplasm]
   Genes: SCO5229

117. L-proline transport via ABC system
   H2O [cytoplasm] + ATP [cytoplasm] + L-Proline [extracellular] => H+ [cytoplasm] + ADP [cytoplasm] + Phosphate [cytoplasm] + L-Proline [cytoplasm]
   Genes: (SCO4830 and SCO4831 and SCO4832) or (SCO1621 and SCO1620)

118. L-proline reversible transport via proton symport
   H+ [extracellular] + L-Proline [extracellular] <=> H+ [cytoplasm] + L-Proline [cytoplasm]
   Genes: SCO1225 or SCO2336 or SCO7395

119. Na+/Proline-L symporter
   Sodium [extracellular] + L-Proline [extracellular] => L-Proline [cytoplasm] + Sodium [cytoplasm]
   Genes: SCO5229

120. putrescine transport via ABC system, EC 3.6.3.31
   H2O [cytoplasm] + ATP [cytoplasm] + Putrescine [extracellular] => H+ [cytoplasm] + ADP [cytoplasm] + Phosphate [cytoplasm] + Putrescine [cytoplasm]
   Genes: SCO5668 and SCO5669 and SCO5670 and SCO5658 and SCO5667

121. putrescine transport in via proton symport
   H+ [extracellular] + Putrescine [extracellular] => H+ [cytoplasm] + Putrescine [cytoplasm]
   Genes: SCO5057

122. pyridoxamine import
   Pyridoxamine [extracellular] => Pyridoxamine [cytoplasm]

123. pyridoxine import
   Pyridoxine [extracellular] => Pyridoxine [cytoplasm]

124. pyridoxal import
   Pyridoxal [extracellular] => Pyridoxal [cytoplasm]

125. raffinose transport in via symport
   H+ [extracellular] + Raffinose [extracellular] => H+ [cytoplasm] + Raffinose [cytoplasm]

126. D-ribose transport via ABC system, EC 3.6.3.17
   H2O [cytoplasm] + ATP [cytoplasm] + D-Ribose [extracellular] => H+ [cytoplasm] + D-Ribose [cytoplasm] + ADP [cytoplasm] + Phosphate [cytoplasm]
   Genes: (SCO2746 and SCO2747 and SCO2749) or (SCO6259 and SCO6258 and SCO6257)

127. L-rhamnose transport via ABC system
   H2O [cytoplasm] + ATP [cytoplasm] + L-Rhamnose [extracellular] => H+ [cytoplasm] + ADP [cytoplasm] + Phosphate [cytoplasm] + L-Rhamnose [cytoplasm]
   Genes: SCO0809 and SCO0810 and SCO0808 and SCO0811

128. salicin transport via PEP:Pyr PTS
   Phosphoenolpyruvate [cytoplasm] + Salicin [extracellular] => Pyruvate [cytoplasm] + Salicin 6-phosphate [cytoplasm]

129. D-sorbitol transport via ABC system
   H2O [cytoplasm] + ATP [cytoplasm] + D-Sorbitol [extracellular] => H+ [cytoplasm] + ADP [cytoplasm] + D-Sorbitol [cytoplasm] + Phosphate [cytoplasm]
   Genes: SCO1899 and SCO1900 and SCO1898 and SCO4240

130. L-serine reversible transport via proton symport
   H+ [extracellular] + L-Serine [extracellular] <=> H+ [cytoplasm] + L-Serine [cytoplasm]

131. shikimate transport in via proton symport
   H+ [extracellular] + Shikimate [extracellular] => H+ [cytoplasm] + Shikimate [cytoplasm]
   Genes: SCO1010

132. D-tartrate transport via proton symport (3 H)
   3 H+ [extracellular] + D-tartrate [extracellular] => 3 H+ [cytoplasm] + D-tartrate [cytoplasm]

133. taurine transport via ABC system, EC 3.6.3.36
   H2O [cytoplasm] + ATP [cytoplasm] + Taurine [extracellular] => H+ [cytoplasm] + ADP [cytoplasm] + Phosphate [cytoplasm] + Taurine [cytoplasm]
   Genes: SCO7544 and SCO7545 and SCO7546

134. thiamine transport via ABC system
   H2O [cytoplasm] + ATP [cytoplasm] + Thiamin [extracellular] => H+ [cytoplasm] + ADP [cytoplasm] + Phosphate [cytoplasm] + Thiamin [cytoplasm]
   Genes: SCO5648 and SCO5647 and SCO5646

135. thymidine transport in via proton symport, reversible
   H+ [extracellular] + Thymidine [extracellular] <=> H+ [cytoplasm] + Thymidine [cytoplasm]

136. thymine transport out via proton antiport, reversible
   H+ [extracellular] + Thymine [cytoplasm] <=> H+ [cytoplasm] + Thymine [extracellular]

137. trehalose transport via ABC system
   H2O [cytoplasm] + ATP [cytoplasm] + Trehalose [extracellular] => H+ [cytoplasm] + ADP [cytoplasm] + Phosphate [cytoplasm] + Trehalose [cytoplasm]
   Genes: (SCO1886 and SCO1887 and SCO1882) or (SCO6602 and SCO6603 and SCO6601)

138. L-tryptophan reversible transport via proton symport
   H+ [extracellular] + L-Tryptophan [extracellular] <=> H+ [cytoplasm] + L-Tryptophan [cytoplasm]
   Genes: SCO2914

139. L-tyrosine reversible transport via proton symport
   H+ [extracellular] + L-Tyrosine [extracellular] <=> H+ [cytoplasm] + L-Tyrosine [cytoplasm]
   Genes: SCO2914

140. uracil transport in via proton symport, reversible
   H+ [extracellular] + Uracil [extracellular] <=> H+ [cytoplasm] + Uracil [cytoplasm]
   Genes: SCO1450

141. Urea transport via facilitate diffusion
   Urea [extracellular] <=> Urea [cytoplasm]
   Genes: SCO1659 or SCO4057

142. uridine transport in via proton symport, reversible
   H+ [extracellular] + Uridine [extracellular] <=> H+ [cytoplasm] + Uridine [cytoplasm]

143. L-valine transport via ABC system
   H2O [cytoplasm] + ATP [cytoplasm] + L-Valine [extracellular] => H+ [cytoplasm] + ADP [cytoplasm] + Phosphate [cytoplasm] + L-Valine [cytoplasm]
   Genes: (SCO0709 and SCO0710 and SCO0707 and SCO0708 and SCO0706) or (SCO2011 and SCO2012 and SCO2009 and SCO2010 and SCO2008) or (SCO7181 and SCO7182 and SCO7183 and SCO7184 and SCO7185)

144. Vanillate/proton symport transport
   H+ [extracellular] + Vanillate [extracellular] <=> H+ [cytoplasm] + Vanillate [cytoplasm]

145. xanthine transport in via proton symport
   H+ [extracellular] + Xanthine [extracellular] => H+ [cytoplasm] + Xanthine [cytoplasm]
   Genes: SCO6212 or SCO6214

146. Xanthosine transport via proton symport
   H+ [extracellular] + Xanthosine [extracellular] <=> H+ [cytoplasm] + Xanthosine [cytoplasm]

147. D-xylose transport via ABC system
   H2O [cytoplasm] + ATP [cytoplasm] + D-Xylose [extracellular] => H+ [cytoplasm] + ADP [cytoplasm] + Phosphate [cytoplasm] + D-Xylose [cytoplasm]
   Genes: SCO6010 and SCO6011 and SCO6009

148. xylitol transport via ABC system
   H2O [cytoplasm] + ATP [cytoplasm] + Xylitol [extracellular] => H+ [cytoplasm] + ADP [cytoplasm] + Phosphate [cytoplasm] + Xylitol [cytoplasm]
   Genes: SCO1899 and SCO1900 and SCO1898 and SCO4240

149. L-arginine transport via ABC system, EC 3.6.3.21
   H2O [cytoplasm] + ATP [cytoplasm] + L-Arginine [extracellular] => H+ [cytoplasm] + ADP [cytoplasm] + Phosphate [cytoplasm] + L-Arginine [cytoplasm]
   Genes: SCO2831 and SCO2829 and SCO2830 and SCO2828

150. Arginine/agmatine antiport
   Agmatine [cytoplasm] + L-Arginine [extracellular] <=> L-Arginine [cytoplasm] + Agmatine [extracellular]
   Genes: SCO6528

151. L-arginine transport out via proton antiport
   H+ [extracellular] + L-Arginine [cytoplasm] => H+ [cytoplasm] + L-Arginine [extracellular]
   Genes: SCO7308

152. Lysine/Cadaverine antiporter
   H+ [extracellular] + 1,5-Diaminopentane [cytoplasm] + L-Lysine [extracellular] => H+ [cytoplasm] + L-Lysine [cytoplasm] + 1,5-Diaminopentane [extracellular]

153. L-lysine transport out via proton antiport
   H+ [extracellular] + L-Lysine [cytoplasm] => H+ [cytoplasm] + L-Lysine [extracellular]
   Genes: SCO7308

154. L-lysine transport via ABC system, EC 3.6.3.21
   H2O [cytoplasm] + ATP [cytoplasm] + L-Lysine [extracellular] => H+ [cytoplasm] + ADP [cytoplasm] + Phosphate [cytoplasm] + L-Lysine [cytoplasm]
   Genes: SCO2831 and SCO2829 and SCO2830 and SCO2828

155. L-lysine transport in via proton symport
   H+ [extracellular] + L-Lysine [extracellular] => H+ [cytoplasm] + L-Lysine [cytoplasm]
   Genes: SCO2914

156. citrate transport out via proton antiport
   H+ [extracellular] + Citrate [cytoplasm] => H+ [cytoplasm] + Citrate [extracellular]

157. Citrate transport via succinate antiport
   Succinate [cytoplasm] + Citrate [extracellular] => Citrate [cytoplasm] + Succinate [extracellular]
   Genes: SCO2144

158. succinate transport via proton symport (2 H)
   2 H+ [extracellular] + Succinate [extracellular] => 2 H+ [cytoplasm] + Succinate [cytoplasm]
   Genes: SCO5436

159. L-cysteine uptake via ABC system, EC 3.6.3.21
   H2O [cytoplasm] + ATP [cytoplasm] + L-Cysteine [extracellular] => H+ [cytoplasm] + ADP [cytoplasm] + Phosphate [cytoplasm] + L-Cysteine [cytoplasm]
   Genes: SCO3947

160. L-cysteine export via ABC system
   H2O [cytoplasm] + ATP [cytoplasm] + L-Cysteine [cytoplasm] => H+ [cytoplasm] + ADP [cytoplasm] + Phosphate [cytoplasm] + L-Cysteine [extracellular]
   Genes: SCO3947

161. L-cysteine export via facilitated transport
   L-Cysteine [cytoplasm] => L-Cysteine [extracellular]
   Genes: SCO2756

162. Malate transport via proton symport (2 H)
   2 H+ [extracellular] + L-Malate [extracellular] => 2 H+ [cytoplasm] + L-Malate [cytoplasm]
   Genes: SCO5436

163. L-malate transport out via proton antiport
   L-Malate [cytoplasm] + H+ [extracellular] => H+ [cytoplasm] + L-Malate [extracellular]

164. spermidine transport via ABC system, EC 3.6.3.31
   H2O [cytoplasm] + ATP [cytoplasm] + Spermidine [extracellular] => H+ [cytoplasm] + ADP [cytoplasm] + Phosphate [cytoplasm] + Spermidine [cytoplasm]
   Genes: SCO5668 and SCO5669 and SCO5670 and SCO5658 and SCO5667

165. spermidine transport out via proton antiport
   H+ [extracellular] + Spermidine [cytoplasm] => H+ [cytoplasm] + Spermidine [extracellular]
   Genes: SCO1918

166. L-threonine transport via ABC system
   H2O [cytoplasm] + ATP [cytoplasm] + L-Threonine [extracellular] => H+ [cytoplasm] + ADP [cytoplasm] + Phosphate [cytoplasm] + L-Threonine [cytoplasm]
   Genes: (SCO0709 and SCO0710 and SCO0707 and SCO0708 and SCO0706) or (SCO2011 and SCO2012 and SCO2009 and SCO2010 and SCO2008) or (SCO7181 and SCO7182 and SCO7183 and SCO7184 and SCO7185)

167. L-threonine efflux transport via proton antiport
   H+ [extracellular] + L-Threonine [cytoplasm] => H+ [cytoplasm] + L-Threonine [extracellular]
   Genes: SCO4374 or SCO3362